Caption: A proposed model for PMT action on Gq-mediated mitogenic signaling. In this model, activation of Gq protein by either PMT or Gq-coupled receptors, such as α1A-AR or α-thrombin receptor, results in activation of PLCβ1, as well as transactivation of the EGF receptor via Gαq subunit and inhibition of the PDGF receptor. In HEK-293 cells and cardiac fibroblasts, subsequent activation of the Erk1/2 cascade is mediated predominantly via Gαq transactivation of the Ras-dependent EGF receptor tyrosin kinase pathway, with no significant contribution derived from the PLCβ1-dependent activation of the PKC pathway. In cardiomyocytes, PMT stimulates via the Gαq-PLCβ1 pathway both Ca2+-dependent PKCα and novel nPKCs (PKCδ and PKCε), which in turn lead to activation of the Erk1/2, as well as p38 MAPK and JNK cascades. PMT both inhibits PDGF receptor-dependent PI 3-kinase (PI3K) activation and prevents subsequent activation of the Akt-dependent survival pathway.
Paper: Pasteurella multocida toxin as a tool for studying Gq signal transduction. B. A. Wilson, et al. Rev Physiol Biochem Pharmacol. ;152:93-109. PMC1761692, Fig. 6
Pathway figure: Proposed model for PMT action on Gq-mediated mitogenic signaling
